Reaction: ATP + 1-beta-D-Arabinofuranosylcytosine 5'-monophosphate <-> ADP + 1-beta-D-Arabinofuranosylcytosine 5'-diphosphate (SABIO-RK)

Escherichia coli: UMP/CMP kinase (EC 2.7.4.14). Source: CMP kinase from Escherichia coli is structurally related to other nucleoside monophosphate kinases (PMID 8576266).
  - ATP + 1-beta-D-Arabinofuranosylcytosine 5'-monophosphate => 1-beta-D-Arabinofuranosylcytosine 5'-diphosphate + ADP; recombinant; pH 7.4, 30 °C; concentration(1-beta-D-Arabinofuranosylcytosine 5'-monophosphate) 2.5e-05 to 0.002 M, Vmax 0.0032 mol s^-1 g^-1, Km(1-beta-D-Arabinofuranosylcytosine 5'-monophosphate) 0.00036 M, concentration(ATP) 0.001 M
Homo sapiens: UMP/CMP kinase (EC 2.7.4.14).
  - ATP + 1-beta-D-Arabinofuranosylcytosine 5'-monophosphate => ADP + 1-beta-D-Arabinofuranosylcytosine 5'-diphosphate; recombinant; pH 7.4, 37 °C; kcat 150 ± 20 s^-1, kcat/Km(1-beta-D-Arabinofuranosylcytosine 5'-monophosphate) 5.8e+05 ± 5e+04 M^-1 s^-1, Vmax 0.006667 ± 0.0006667 mol s^-1 g^-1, Km(1-beta-D-Arabinofuranosylcytosine 5'-monophosphate) 0.00026 ± 5e-05 M, concentration(ATP) 0.001 M, concentration(1-beta-D-Arabinofuranosylcytosine 5'-monophosphate) 0 to 0.002 M, concentration(unknown compound) 1.7e-07 M
  - ATP + 1-beta-D-Arabinofuranosylcytosine 5'-monophosphate => 1-beta-D-Arabinofuranosylcytosine 5'-diphosphate + ADP; recombinant; pH 7.4, 37 °C; kcat 45 ± 4 s^-1, Km(1-beta-D-Arabinofuranosylcytosine 5'-monophosphate) 0.00034 ± 3e-05 M, Vmax 0.0009167 ± 8.333e-05 mol s^-1 g^-1, kcat/Km(1-beta-D-Arabinofuranosylcytosine 5'-monophosphate) 1.3e+05 ± 3e+04 M^-1 s^-1, concentration(unknown compound) 1.7e-07 M, concentration(1-beta-D-Arabinofuranosylcytosine 5'-monophosphate) 0 to 0.002 M, concentration(ATP) 0.001 M
Homo sapiens: UMP/CMP kinase (EC 2.7.4.14), CMPK1 (P30085). Source: Phosphorylation of deoxycytidine analog monophosphates by UMP-CMP kinase: molecular characterization of the human enzyme (PMID 10462544).
  - 1-beta-D-Arabinofuranosylcytosine 5'-monophosphate + ATP => ADP + 1-beta-D-Arabinofuranosylcytosine 5'-diphosphate; activated by 1,4-Dithiothreitol; rate law Michaelis-Menten; recombinant; pH 7, 37 °C; Vmax 8.667e-05 mol s^-1 g^-1, concentration(1,4-Dithiothreitol) 0.01 M, concentration(1-beta-D-Arabinofuranosylcytosine 5'-monophosphate) 8e-06 to 0.01 M, Km(1-beta-D-Arabinofuranosylcytosine 5'-monophosphate) 0.0014 M, concentration(ATP) 0.001 M, Vmax/Km(1-beta-D-Arabinofuranosylcytosine 5'-monophosphate) 0.06167 l g^-1 s^-1
Homo sapiens: UMP/CMP kinase (EC 2.7.4.14), CMPK1 (P30085). Source: Characterization of human UMP/CMP kinase and its phosphorylation of D- and L-form deoxycytidine analogue monophosphates (PMID 11912132).
  - 1-beta-D-Arabinofuranosylcytosine 5'-monophosphate + ATP => ADP + 1-beta-D-Arabinofuranosylcytosine 5'-diphosphate; rate law Michaelis-Menten; recombinant; pH 7.5, 37 °C; Km(1-beta-D-Arabinofuranosylcytosine 5'-monophosphate) 0.000917 ± 8.3e-05 M, concentration(1-beta-D-Arabinofuranosylcytosine 5'-monophosphate) 0 to 0.005 M, Vmax 0.004548 ± 0.0001045 mol s^-1 g^-1, concentration(ATP) 0.001 M